Fe(III)hydroxamate (cpd12843) in ModelSEED biochemistry

formula C3H6FeN3O6R3, charge 0, mass 239.0; SMILES *C(=O)N[O][FeH3]([O]NC(*)=O)[O]NC(*)=O

Synonyms: Fe(III) hydroxamate; Fe(III)hydroxamic acid; iron(III) hydroxamates

KEGG C06227; MetaCyc CPD0-2114; BiGG fe3hox

Formed in:
- H2O [inside] + ATP [inside] + Fe(III)hydroxamate [outside] => ADP [inside] + Phosphate [inside] + H+ [inside] + Fe(III)hydroxamate [inside] (rxn08483)
- Fe+3 + Fe(III)hydoxamate, unloaded <=> Fe(III)hydroxamate (rxn08484)
- H+ [outside] + Fe(III)hydroxamate [third compartment] <=> H+ [inside] + Fe(III)hydroxamate [outside] (rxn08488)
Consumed in:
- FADH2 + 2 Fe(III)hydroxamate <=> FAD + 2 H+ + 2 Fe+2 + 2 Fe(III)hydoxamate, unloaded (rxn08485)
- FMNH2 + 2 Fe(III)hydroxamate <=> FMN + 2 H+ + 2 Fe+2 + 2 Fe(III)hydoxamate, unloaded (rxn08486)
- Reduced riboflavin + 2 Fe(III)hydroxamate <=> 2 H+ + Riboflavin + 2 Fe+2 + 2 Fe(III)hydoxamate, unloaded (rxn08487)